Alkylating Agents
Homo sapiens, Comparative Toxicogenomics Database, MeSH D000477

Interactions in context:
- ABCC2 protein results in decreased activity of Alkylating Agents (PMID 14569069)
- GCLC results in increased susceptibility to Alkylating Agents (PMID 8700107)
- GSTP1 mRNA results in increased susceptibility to Alkylating Agents (PMID 8700107)
- GSTP1 protein results in increased susceptibility to Alkylating Agents (PMID 8700107)
- MGMT protein results in decreased susceptibility to Alkylating Agents (PMID 15943786, 16078859)
